Text mining of the figure suggests these Homo sapiens genes: CCL5, MTG1, ADCY1, ADCY2, ADCY3, ADCY4, ADCY5, ADCY6, ADCY7, ADCY8, ADCY9, ADCY10, PLCB1, PLCB2, PLCB3, PLCB4, PRRT2, PRKCA, PRKCB, PRKCD, PRKCE, PRKCG, PRKCH, PRKCI, PRKCQ, PRKCZ, PRKD3, RHO, RHOD, RHOA, RHOB, RHOC, PIK3CA, PIK3CB, PIK3CD, PIK3CG, PIK3R3, PIK3R4, PIK3R5, PIK3R6, PIK3R1, PIK3R2, ACTA1, ACTA2, ACTB, ACTC1, ACTG1, ACTG2, AKT1, AKT2, AKT3, PTK2B, NFATC1, NFATC2, NFATC3, NFATC4, NFAT5, MPEG1, MAPK3, CRK, MAPK14, MAPK1, AIMP2, GRAP2, AHSA1, POLDIP2, MAPK11, MAPK12, MAPK13

Caption: CCL5/CCR5 signaling pathway. CCR5 is a 7-transmembrane G protein-coupled receptor with 3 extracellular loops and 3 intracellular loops. The disulfide bonds formed by 4 cysteine residues in the extracellular domain are vital for stabilizing the extracellular structure. Three cysteine residues on the carboxyl terminal domain can anchor the tail to the membrane. DRYLAVHA sequence on the second intracellular loop can interact with G protein. Following CCL5 binding to CCR5, G protein dissociates into the αi and βγ subunits; the former inhibits adenylate cyclase (AC), whereas the latter activates phospholipase Cβ (PLCβ) and phosphatidylinositol 3 kinase (PI-3K). The following mediators are then activated in turn: diacylglycol (DAG), protein kinase C (PKC), inositol-1,4,5-triphosphate (IP3), intracellular Ca2+, calcineurin (CaN), nuclear factor of activated T cells (NFAT), extracellular signal regulated kinase 1 and 2 (ERK1/2), p38, c-Jun N-terminal kinase (JNK), protein kinase B (PKB/Akt), and Rho GTPases, which eventually affect cell migration, survival, cytoskeleton rearrangement, cell polarization, and T-cell proliferation.
Paper: The intricate role of CCL5/CCR5 axis in Alzheimer disease. Weijiang Ma, et al. J Neuropathol Exp Neurol. 2023 Nov;82(11):NA. PMC10587995, F1
Pathway figure: CCL5/CCR5 signaling pathway
